Pathway figure: Resection of Non-Small Cell Lung Cancers Reverses Tumor-Induced Gene Expression Changes in the Peripheral Immune System
Paper: Resection of Non-Small Cell Lung Cancers Reverses Tumor-Induced Gene Expression Changes in the Peripheral Immune System. Andrew V. Kossenkov, et al. Clin Cancer Res. ;17(18):5867-5877. PMC3618688, F4
Candidate Homo sapiens genes, from OCR of the figure and alias matching: TOLLIP, TRAF6, TAB2, TAB1, NFKB1, REL, RELB, ELK1, CD14, TLR4, TIRAP, MYD88, TLR5, TLR1, TLR2, TLR6, TLR9, TLR10

Caption: Blue symbols indicate a gene is under- and red symbols indicate a gene is over-expressed in the pre- compared to the post-surgery samples, grey symbols indicate a gene is not differentially expressed, orange circles indicate that a gene is targeted by one or more of the five miRNAs, each represented by a black symbol on the circle.
